2,3-pentanedione
Rattus norvegicus, Comparative Toxicogenomics Database, MeSH C013186

2,3-pentanedione results in increased expression of mRNA:
- Adam10, Adam19, Akap5, Angptl4, Apln, Arhgap17, Bcat1, Ccn2, Ccn4, Cd36, Cldn18, Clic5, Cma1, Col12a1, Col14a1, Col18a1, Col1a2, Col4a1, Col5a1, Col5a2, Col5a3, Col6a2, Crabp2, Cthrc1, Cx3cr1, Cxcr4, Egfr, Egr2, Fbn1, Fn1, Gas6, Grb10, Has2, Hbegf, Hdac10, Igf1, Igf2bp2, Igfbp4, Il18, Il1a, Il1rn, Il24, Il33, Inhba, Itga5, Itga6, Itgb1, Itgb3, Lamb3, Lamc2, Lox, Loxl2, Lrp10, Mmp14, Mmp2, Ngf, Nkain1, Nog, Nrg1, Pdgfrb, Plat, Plau, Plaur, Plod2, Prss22, Serpine1, Serpinf1, Serping1, Serpinh1, Slc15a1, Spon1, Spp1, Tgfb2, Tgfbi, Tgm1, Thbs2, Timp1, Timp2, Tmem178a, Tnc, Tnfaip6, Tnfrsf12a, Tnn, Ubr2, Zfp318 (PMID 25710175)

2,3-pentanedione results in decreased expression of mRNA:
- Adam8, Bmp3, C9, Ccl9, Cdhr4, Ces1d, Col13a1, Cxcl1, Cxcl3, Cxcr4, Cyp2a3, Cyp2b1, Cyp2f4, Cyp4b1, Dmrt2, Fbln1, Fgfr2, Fgfr3, Fmo2, Fndc3b, Gad1, Ghitm, Gpr155, Gsta5, Hap1, Igfbp5, Irak1bp1, Klhl38, Lamc3, Lgi1, Mmp24, Pon1, Ppara, Rasgrp1, S100a1, S1pr1, Sbp, Sec14l3, Serpinb5, Slc15a2, Slc23a1, Sorl1, Spr, Stra6, T2, Thbs4, Timp4, Tlr2, Zfp853 (PMID 25710175)

Interactions in context:
- [AKR1B8 protein co-treated with NADP] affects the reduction of 2,3-pentanedione (PMID 18845131)

Effects on cell and tissue processes:
- 2,3-pentanedione results in increased positive regulation of eosinophil extravasation, in Lung (PMID 27984136)
- 2,3-pentanedione results in increased positive regulation of lymphocyte migration, in Lung (PMID 27984136)
- 2,3-pentanedione results in increased positive regulation of neutrophil extravasation, in Lung (PMID 27984136)
